Pathway figure: Schematic diagram on regulation of PCSK9 on apoB via modulating the autophagy pathway affecting atherogenesis
Paper: PCSK9 deficiency reduces atherosclerosis, apolipoprotein B secretion, and endothelial dysfunction. Hua Sun, et al. J Lipid Res. 2018 Feb;59(2):207-223. PMC5794417, F8
Text mining of the figure suggests these Homo sapiens genes: PCSK9, APOB, MTOR, ULK1, ATG14, ATG5
Text mining of the figure suggests these Mus musculus genes: Pcsk9, smc, Apob, Mtor, Ulk1, Atg14, Atg5

Caption: A schematic diagram on regulation of PCSK9 on apoB via modulating the autophagy pathway affecting atherogenesis. 1: In the liver, PCSK9 interacts with apoB, which inhibits the normal degradation of apoB via the autophagy pathway involving p62. The excess apoB assembles and secretes as VLDL into the circulation. 2: The regulation of PCSK9 on apoB on assembly and secretion as VLDL intracellularly might activate p-Akt, resulting in suppression of autophagy. On the other hand, this process might induce AMPK and p-AMPK. However, the activation of AMPK and p-AMPK also induces the ULK1 kinase complex and activates Beclin-1 to activate autophagy. In this condition, the regulatory element, Atg14L, in the Beclin-1 complex was not activated. Therefore, the signaling pathway through AMPK did not activate autophagy. Thus, p62 is accumulated in the autophagosome; not degraded, LC3-I is converted to LC3-II inefficiently. Much work is needed to elucidate this complex hypothesis. The role of mTOR in this hypothesis is not confirmed yet. 3: The VLDLs secreted from liver have different compositions as the result of presence of PCSK9. VLDLs are hydrolyzed to LDLs; the compositions of LDL generated from LDb versus LTp mice are different; LTp-LDL has fewer CEs and PLs. 4: LDb-LDL and LTp-LDL induce different activations on ECs and immune cells, leading to inflammatory reaction of macrophages (MQs) and migration/proliferation of smooth muscle cells (SMCs). This is the initiation of atherogenesis.
